Organism: Nitrosomonas eutropha (strain DSM 101675 / C91 / Nm57)

Sub-pathway: L-leucine from 3-methyl-2-oxobutanoate
Step 1 of 4: 2-isopropylmalate synthase, gene leuA (Neut_1244), UniProt Q0AGN5, EC 2.3.3.13
  3-methyl-2-oxobutanoate + acetyl-CoA + H2O = (2S)-2-isopropylmalate + CoA + H(+) [RHEA:21524]
  Cofactors: Mn(2+)
  Location: Cytoplasm
  Evidence for the pathway: by sequence model
Step 2 of 4: 3-isopropylmalate dehydratase small subunit, gene leuD (Neut_1146), UniProt Q0AGY1, EC 4.2.1.33
  (2R,3S)-3-isopropylmalate = (2S)-2-isopropylmalate [RHEA:32287]
  Function: Catalyzes the isomerization between 2-isopropylmalate and 3-isopropylmalate, via the formation of 2-isopropylmaleate.
  Evidence for the pathway: by sequence model

Pathway: L-leucine biosynthesis (amino-acid biosynthesis) in Nitrosomonas eutropha (strain DSM 101675 / C91 / Nm57).
